Automatic matches of the figure's words to Homo sapiens gene names (unchecked): RELB, NFKB2, RELA, HMOX1, NQO1, NFKB1, REL

Caption: Diagram depicting the interaction between ISL and Nrf2 that results in protection against pancreatic injury and intestinal dysfunction after SAP. SAP induced by cerulein combined with LPS, which produces oxidative stress and an inflammatory response, leads to pancreatic injury and intestinal disorders. ISL inhibits NF-κB activation through the Nrf2/NF-κB pathway to inhibit inflammation. ISL also activates Nrf2 to inhibit oxidative stress and maintain the integrity of the intestinal barrier thereby reducing the injury associated with SAP.
Paper: Isoliquiritigenin Protects Against Pancreatic Injury and Intestinal Dysfunction After Severe Acute Pancreatitis via Nrf2 Signaling. Man Zhang, et al. Front Pharmacol. 2018;9:936. PMC6108026, F7
Pathway figure: Diagram depicting the interaction between ISL and Nrf2 that results in protection against pancreatic injury and intestinal dysfunction after SAP
